Pathway: acetyl-CoA biosynthesis
Organism: Neisseria meningitidis serogroup B (strain ATCC BAA-335 / MC58)

Class: Metabolic intermediate biosynthesis

Sub-pathway: acetyl-CoA from acetate
Step 1 of 2: Acetate kinase 1, gene ackA1 (NMB1518), UniProt Q9JYM1, EC 2.7.2.1
  acetate + ATP = acetyl phosphate + ADP [RHEA:11352]
  Cofactors: Mg(2+), Mn(2+)
  Location: Cytoplasm
  Evidence for the pathway: by sequence model
Step 1 of 2: Acetate kinase 2, gene ackA2 (NMB0435), UniProt Q9K0X1, EC 2.7.2.1
  acetate + ATP = acetyl phosphate + ADP [RHEA:11352]
  Cofactors: Mg(2+), Mn(2+)
  Location: Cytoplasm
  Evidence for the pathway: by sequence model
